anthranilate degradation IV (aerobic) (MetaCyc pathway)

2 reactions in ModelSEED biochemistry, ordered through shared intermediates.

1. O2 + Anthranilate + FADH2 => H2O + FAD + 3-Hydroxyanthranilate
  anthranilate,FAD:oxygen oxidoreductase (3-hydroxylating), rxn16359; EC 1.14.14.8
2. O2 + Anthranilate + FADH2 => H2O + FAD + H+
  unnamed reaction, rxn47943; EC 1.14.14.8

Classes: 2-Aminobenzoate Degradation; L-tryptophan Degradation; Proteinogenic Amino Acid Degradation; Amino Acid Degradation; Aromatic Compound Degradation; Degradation/Utilization/Assimilation

Contained in: L-tryptophan degradation XII (Geobacillus); L-tryptophan degradation XI (mammalian, via kynurenine)